Class: transporter

Members:
- Mitochondrial iron transporter 1: SLC25A37 (solute carrier family 25 member 37)
- Mitochondrial iron transporter 2: SLC25A28 (solute carrier family 25 member 28)

Target family: SLC25 mitochondrial iron transporters subfamily